A compound

[Properties]
  Formula: C13H19N3O4
  Exact mass: 281.1376
  Mol weight: 281.31

[Classification]
  Pesticides > Pesticides > Herbicides > Dinitroaniline herbicides

This compound is Pendimethalin.
KEGG compound C11019

[Cross-references]
  CAS: 40487-42-1
  PubChem: 13202
  NIKKAJI: J1.892I
